APEH
Organism: Homo sapiens
Identifier: P13798
Protein name: Acylamino-acid-releasing enzyme

Regulation collected from pathway and interaction resources:
MYC (Myc proto-oncogene protein) activates APEH [SPIKE; PMID 17093053]
Binding partners, no direction known: APEH [HPRD, HuRI, IntAct; PMID 16189514, 25416956, 31515488, 32296183]; IST1 [HPRD, HuRI, InnateDB, IntAct, SPIKE; PMID 16189514, 25416956, 32814053]; LGALS8 [InnateDB, IntAct; PMID 25416956, 31515488]; UBA5 [HPRD, SPIKE; PMID 16189514]

Intercellular roles and location: intracellular, receptor, transmembrane